Pathway figure: Activation of membrane phospholipid synthesis
Paper: UPR-Mediated Membrane Biogenesis in B Cells. Joseph W. Brewer, et al. Biochem Res Int. 2012;2012:738471. PMC3206326, F1

Caption: Activation of membrane phospholipid synthesis. Expression of XBP1(S) stimulates de novo fatty acid (FA) synthesis and the new FAs are incorporated into diacylglycerol (DAG) and ceramide (Cer), immediate precursors of phosphatidylcholine (PtdCho), and sphingomyelin (SM) phospholipids, respectively. The mechanism of stimulation by XBP1(S) has not yet been defined. Elevation of the DAG level alters the membrane lipid composition which leads to activation of the choline cytidylyltransferase (CCT) enzymes which produce CDP-choline (CDP-Cho). The DAG and CDP-Cho precursors are converted to PtdCho by the choline phosphotransferase (CPT) enzymes. Excess DAG which is not incorporated into phospholipid, is redirected and incorporated into triacylglycerol (TAG) which can accumulate in lipid droplets. PtdCho conversion to SM is mediated by sphingomyelin synthase (SMsyn). PtdCho conversion to phosphatidylethanolamine (PtdEtn) is routed through phosphatidylserine (PtdSer). PtdEtn can also be synthesized from ethanolamine (Etn) and DAG by the alternative CDP-ethanolamine (CDP-Etn) pathway. Elevation of all three phospholipids, PtdCho, SM, and PtdEtn, contributes to membrane biogenesis during B cell activation. Cho, choline; P-Cho, phosphocholine; CK, choline kinase; Etn, ethanolamine; P-Etn, phosphoethanolamine.
